Reaction: ADP-alpha-D-glucose + alpha-D-glucose 1-phosphate = H(+) + ADP + alpha-maltose 1-phosphate
Mass and charge balanced.
Compounds:
- ADP-alpha-D-glucose (MNXM1105977; chebi:57498), C16H23N5O15P2, charge -2, SMILES NC1=NC=NC2=C1N=CN2[C@@H]1O[C@H](COP(=O)([O-])OP(=O)([O-])O[C@H]2O[C@H](CO)[C@@H](O)[C@H](O)[C@H]2O)[C@@H](O)[C@H]1O
- alpha-D-glucose 1-phosphate (MNXM1364214; chebi:58601), C6H11O9P, charge -2, SMILES O=P([O-])([O-])O[C@H]1O[C@H](CO)[C@@H](O)[C@H](O)[C@H]1O
- H(+) (MNXM1; mnx:PROTON), H, charge 1, SMILES [H+]
- ADP (MNXM40333; chebi:456216), C10H12N5O10P2, charge -3, SMILES NC1=NC=NC2=C1N=CN2[C@@H]1O[C@H](COP(=O)([O-])OP(=O)([O-])[O-])[C@@H](O)[C@H]1O
- alpha-maltose 1-phosphate (MNXM5617; chebi:63576), C12H21O14P, charge -2, SMILES O=P([O-])([O-])O[C@H]1O[C@H](CO)[C@@H](O[C@H]2O[C@H](CO)[C@@H](O)[C@H](O)[C@H]2O)[C@H](O)[C@H]1O

The same reaction in each source database:
- KEGG: ADP-glucose + D-Glucose 1-phosphate <=> ADP + alpha-Maltose 1-phosphate
- MetaCyc: ADP-alpha-D-glucose + alpha-D-glucopyranose 1-phosphate => ADP + alpha-maltose 1-phosphate + H+
- Rhea: ADP-alpha-D-glucose + alpha-D-glucose 1-phosphate = alpha-maltose 1-phosphate + ADP + H(+)
- ModelSEED: Glucose-1-phosphate + ADPglucose = ADP + alpha-Maltose 1-phosphate

Names: ADP-alpha-D-glucose:alpha-D-glucose-1-phosphate 4-alpha-D-glucosyltransferase (configuration-retaining); alpha-maltose-1-phosphate synthase
EC numbers: 2.4.1.342 (alpha-maltose-1-phosphate synthase)
Source identifiers: KEGG R11530, MetaCyc RXN-18305, Rhea 50692, ModelSEED rxn41609
MetaNetX MNXR114824
